# Dicarboxylate transporter 1 (Dicarboxylate transporter 1, chloroplastic, DIT1, UniProt Q9LXV3)

Organism: Arabidopsis thaliana

## Function
2-oxoglutarate/malate translocator involved with DIT2-1 in primary ammonia assimilation and in the re-assimilation of ammonia generated by the photorespiratory pathway. Imports 2-oxoglutarate into plastids as precursor for ammonia assimilation. 2-oxoglutarate is converted to glutamate, the end product of ammonia assimilation, which is exported to the cytosol by DIT2-1.

## Transport
Malate : Cytoplasm => Chloroplast; transporter in Chloroplast
Oxaloacetate: Chloroplast <= Cytoplasm; transporter in Chloroplast